Geranyldiphosphate (cpd00283) in ModelSEED biochemistry

formula C10H17O7P2, charge -3, mass 312.0; SMILES CC(C)=CCC/C(C)=C/COP(=O)([O-])OP(=O)([O-])[O-]; InChIKey GVVPGTZRZFNKDS-JXMROGBWSA-K

Synonyms: (2E)-3,7-dimethylocta-2,6-dien-1-yl diphosphate; (2E)-geranyl diphosphate; GPP; Geranyl diphosphate; geranyl diphosphate; geranyl pyrophosphate; geranyl-diphosphate; geranyl-pyrophosphate

KEGG C00341; MetaCyc GERANYL-PP; ChEBI 58057; BiGG grdp

Formed in:
- Isopentenyldiphosphate + DMAPP => PPi + Geranyldiphosphate (rxn01213, EC 2.5.1.1)
- Iridodial => Geranyldiphosphate (rxn01470)
- (L)-alpha-Terpineol => Geranyldiphosphate (rxn04283, EC 4.2.3.-)
- Camphene => Geranyldiphosphate (rxn06073)
- Nerol => Geranyldiphosphate (rxn11903)
- Neral => Geranyldiphosphate (rxn11904)
- Car-3-ene => Geranyldiphosphate (rxn11905)
- Geraniol => Geranyldiphosphate (rxn11906)
- beta-Citronellol => Geranyldiphosphate (rxn11907)
- Geranial => Geranyldiphosphate (rxn11908)
- (R)-(+)-Citronellal => Geranyldiphosphate (rxn11909)
- Isopentenyldiphosphate + DMPP => PPi + Geranyldiphosphate (rxn13826)
- 2 Isopentenyldiphosphate => PPi + Geranyldiphosphate (rxn34022, EC 2.5.1.1)
- Geranyldiphosphate [outside] <=> Geranyldiphosphate [inside] (rxn35575)
Consumed in:
- Isopentenyldiphosphate + Geranyldiphosphate => PPi + Farnesyldiphosphate (rxn01466, EC 2.5.1.10)
- H2O + Geranyldiphosphate <=> PPi + Fenchyl alcohol (rxn01467, EC 4.2.3.10)
- H2O + Geranyldiphosphate => PPi + Sabinene hydrate (rxn01468, EC 4.2.3.11)
- Geranyldiphosphate => (+)-Bornyl-diphosphate (rxn01469, EC 5.5.1.22, 5.5.1.8)
- Geranyldiphosphate => PPi + Myrcene (rxn01471, EC 4.2.3.15)
- Geranyldiphosphate => PPi + Terpinolene (rxn01472, EC 4.2.3.113)
- Geranyldiphosphate => PPi + Limonene (rxn01473, EC 4.2.3.16)
- Geranyldiphosphate => PPi + alpha-Pinene (rxn04018, EC 4.2.3.119)
- Geranyldiphosphate => PPi + beta-Pinene (rxn04019, EC 4.2.3.120)
- Geranyldiphosphate => PPi + (+)-Limonene (rxn04136, EC 4.2.3.20)
- Geranyldiphosphate => PPi + Pinene (rxn06074, EC 4.2.3.14)
- H2O + Geranyldiphosphate => PPi + (+)-Linalool (rxn07447, EC 4.2.3.-, 4.2.3.25)
- H2O + Geranyldiphosphate => PPi + Linalool (rxn07448, EC 4.2.3.26)
- Geranyldiphosphate => PPi + Car-3-ene (rxn12057, EC 4.2.3.-)
- H2O + Geranyldiphosphate => PPi + Geraniol (rxn12058, EC 3.1.7.11, 3.1.7.3)
- Isopentenyldiphosphate + Geranyldiphosphate => PPi + (2Z,6E)-Farnesyl diphosphate (rxn14126, EC 2.5.1.68)
- Geranyldiphosphate <=> PPi + Camphene (rxn14337, EC 4.2.3.-)
- 4-Hydroxybenzoate + Geranyldiphosphate => PPi + Geranyl-hydroxybenzoate (rxn15910, EC 2.5.1.93)
- 7 Isopentenyldiphosphate + Geranyldiphosphate => 7 PPi + Solanesyl diphosphate (rxn16110, EC 2.5.1.84)
- S-Adenosyl-L-methionine + Geranyldiphosphate => S-Adenosyl-homocysteine + H+ + (E)-2-Methylgeranyl diphosphate (rxn16780, EC 2.1.1.255)
- Geranyldiphosphate <=> PPi + Tricyclene (rxn16808, EC 4.2.3.105)
- Geranyldiphosphate => PPi + beta-Ocimene (rxn16809, EC 4.2.3.-, 4.2.3.106)
- Geranyldiphosphate => PPi + (+)-3-Carene (rxn16810, EC 4.2.3.107)
- H2O + Geranyldiphosphate <=> PPi + 1,8-Cineol (rxn16811, EC 4.2.3.108)
- Geranyldiphosphate => PPi + (-)-Sabinene (rxn16812, EC 4.2.3.109)
- Geranyldiphosphate => PPi + (+)-Sabinene (rxn16813, EC 4.2.3.110)
- H2O + Geranyldiphosphate => PPi + (R)-(+)-alpha-Terpineol (rxn16814, EC 4.2.3.112)
- Geranyldiphosphate => PPi + gamma-Terpinene (rxn16815, EC 4.2.3.114)
- Geranyldiphosphate => PPi + alpha-Terpinene (rxn16816, EC 4.2.3.115)
- Geranyldiphosphate <=> PPi + (+)-Camphene (rxn16817, EC 4.2.3.116)
- Geranyldiphosphate <=> PPi + (-)-Comphene (rxn16818, EC 4.2.3.117)
- Geranyldiphosphate => PPi + (+)-alpha-Pinene (rxn16820, EC 4.2.3.121)
- Geranyldiphosphate => PPi + (+)-beta-Pinene (rxn16821, EC 4.2.3.122)
- H2O + Geranyldiphosphate => PPi + (L)-alpha-Terpineol (rxn20209, EC 4.2.3.111)
- Geranyldiphosphate => PPi + CPD-4893 (rxn24046, EC 4.2.3.-)
- Geranyldiphosphate => PPi + (+)-(1S)-alpha-thujene (rxn24047, EC 4.2.3.-)
- Geranyldiphosphate => PPi + (+)-2-carene (rxn24053, EC 4.2.3.-)
- Geranyldiphosphate => PPi + (Z)-beta-ocimene (rxn24054, EC 4.2.3.-)
- Geranyldiphosphate => PPi + (-)-beta-Phellandrene (rxn24055, EC 4.2.3.52)
- Geranyldiphosphate + 2,4-dihydroxy-6-pentylbenzoic acid => PPi + CBGA (rxn24478, EC 2.5.1.-, 2.5.1.102)
- Geranyldiphosphate => PPi + (-)-2-carene (rxn25011, EC 4.2.3.-)
- DMAPP + Geranyldiphosphate + deoxycohumulone <=> 2 PPi + H+ + Hyperforin (rxn25382)
- Isopentenyldiphosphate + Geranyldiphosphate <=> PPi + trans trans farnesyl dipho (rxn34023, EC 2.5.1.10)
- H2O + Geranyldiphosphate => PPi + (-)-Linalool (rxn39845, EC 4.2.3.26)
- Geranyldiphosphate => (-)-Bornyl diphosphate (rxn40289)
- Geranyldiphosphate => PPi + beta-thujene (rxn40698, EC 4.2.3.177)
- Geranyldiphosphate + Umbelliferone => PPi + 8-geranylumbelliferone (rxn42309, EC 2.5.1.138)
- Geranyldiphosphate + (-)-indolactam V => PPi + lyngbyatoxin A (rxn42735)
- Geranyldiphosphate + 5-hydroxyanthrotainin => PPi + previridicatumtoxin (rxn43171)
- Geranyldiphosphate + 3-[(Z)-2-isocyanoethenyl]-1H-indole => PPi + 3-geranyl-3-[(Z)-2-isocyanoethenyl]-1H-indole (rxn43506, EC 2.5.1.146)
- DMAPP + Geranyldiphosphate + deoxyhumulone <=> 2 PPi + H+ + adhyperforin (rxn43908)
- Geranyldiphosphate + Esculetin => PPi + 8-geranylesculetin (rxn44712)
- Geranyldiphosphate + 2-O,3-dimethylflaviolin => PPi + 7-O-geranyl-2-O,3-dimethylflaviolin (rxn45410, EC 2.5.1.125)
- Geranyldiphosphate + 2-O,3-dimethylflaviolin => PPi + 6-(3,7-dimethylocta-1,6-dien-3-yl)-5,7-dihydroxy-2-methoxy-3-methylnaphthalene-1,4-dione (rxn46369, EC 2.5.1.124)
- H2O + Geranyldiphosphate => Phosphate + H+ + (E)-geranyl phosphate (rxn47042)
- Geranyldiphosphate + Flaviolin <=> PPi + 2,5,7-trihydroxy-3-(3,7-dimethylocta-1,6-dien-3-yl)naphthalene-1,4-dione (rxn48521, EC 2.5.1.123)
- Geranyldiphosphate + 5-methylaminomethyl-2-thiouridine(34) in tRNA <=> PPi + 5-methylaminomethyl-S-(2E)-geranyl-thiouridine(34) in tRNA (rxn48880)
- Geranyldiphosphate + Flaviolin <=> PPi + 3-linalylflaviolin (rxn49140)
- H2O + Geranyldiphosphate => PPi + sabinene hydrate (rxn49285)
- Geranyldiphosphate => PPi + beta-Phellandrene (rxn49687)
- Geranyldiphosphate => PPi + alpha-Pinene (rxn49694)
- Geranyldiphosphate <=> PPi + beta-Pinene (rxn49695)
- Geranyldiphosphate => (2R,4S)-bornyl diphosphate (rxn50088)
- H2O + H+ + Geranyldiphosphate + Selenophosphate + 5-methylaminomethyl-2-thiouridine(34) in tRNA <=> Phosphate + PPi + (2E)-thiogeraniol + 5-methylaminomethyl-2-selenouridine(34) in tRNA (rxn51588)
- Geranyldiphosphate + L-tryptophyl-[protein] <=> PPi + (2S,3R)-3-geranyl-2,3-dihydro-2,N(alpha)-cyclo-L-tryptophyl-[protein] (rxn54670)
- H2O + Geranyldiphosphate => PPi + Terpineol-4 (rxn54783)
- 3 Isopentenyldiphosphate + Geranyldiphosphate => 3 PPi + pendp (rxn56183)
- L-Glutamate + Geranyldiphosphate => PPi + N-geranyl-L-glutamate (rxn56475)
- Geranyldiphosphate => PPi + Sabinen (rxn56566)
- Geranyldiphosphate => PPi + Limonene (rxn56567)
- Geranyldiphosphate => PPi + alpha-thujene (rxn56568)
- H2O + H+ + Geranyldiphosphate + Selenophosphate + tRNA-Containing-5MeAminoMe-2-ThioU <=> Phosphate + PPi + Mnm5Se2U-containing-tRNAs + (2E)-thiogeraniol (rxn58752)
- H2O + H+ + Geranyldiphosphate + Selenophosphate + tRNA-containing-5-CarbMeAminome-2-ThioU <=> Phosphate + PPi + (2E)-thiogeraniol + a 5-carboxymethylaminomethyl-2-selenouridine34 in tRNA (rxn58962)
- Geranyldiphosphate + tRNA-Containing-5MeAminoMe-2-ThioU <=> PPi + a 5-methylaminomethyl-2-(S-geranyl)thiouridine34 in tRNA (rxn60231)